Relations of Homo sapiens PRNCR1 in Comparative Toxicogenomics Database, through Pathway Commons
Pathway Commons computed the links between genes from records about chemicals. Many just mean that two genes share a chemical or a treatment in the cited papers.

PRNCR1 changes the state of IL1B [PMID 33049095]; IL6 [PMID 33049095]; NFKB1 [PMID 33049095]; TNF [PMID 33049095].
PRNCR1 controls expression of CASP3 [PMID 33049095]; MIR330 [PMID 33049095]; NLRP3 [PMID 33049095]; TLR4 [PMID 33049095].
PRNCR1 has its expression controlled by MIR330 [PMID 33049095].